MNXR120680: phosphohistidine phosphatase

Reaction: Protein histidine (MNXM3704) + phosphate (MNXM9) = a [protein]-N-phospho-L-histidine (MNXM726995) + H2O (WATER)
Not balanced or not checked.
Compounds:
- Protein histidine (MNXM3704; keggC:C00615), C7H8N4O2*2, charge 0, SMILES [*]NC(=O)[C@H](CC1=CNC=N1)NC([*])=O
- phosphate (MNXM9; chebi:43474), HO4P, charge -2, SMILES [H]OP(=O)([O-])[O-]
- a [protein]-N-phospho-L-histidine (MNXM726995; metacycM:Protein-phospho-L-histidines)
- H2O (WATER; mnx:WATER), H2O, charge 0, SMILES [H]O[H]
EC numbers: 3.9.1.3 (phosphohistidine phosphatase)

The same reaction in each source database:
- MetaCyc RXN-17133: a [protein]-N-phospho-L-histidine + H2O => a [protein]-L-histidine + phosphate
